Regulon: MOT3 regulon
Species: Saccharomyces cerevisiae S288C
Database: Gene Ontology annotations (SGD)
Regulator gene: S000004674, Mot3p

Activated targets (4):
- YHR022C (S000001064), uncharacterized protein: target of positive regulation of transcription by RNA polymerase II, mutant phenotype, PMID 23435728
- SPS100 (S000001181), Sps100p: target of positive regulation of transcription by RNA polymerase II, mutant phenotype, PMID 23435728
- YHR140W (S000001182), uncharacterized protein: target of positive regulation of transcription by RNA polymerase II, mutant phenotype, PMID 23435728
- SIP18 (S000004787), Sip18p: target of positive regulation of transcription by RNA polymerase II, mutant phenotype, PMID 23435728

Repressed targets (1):
- ANB1 (S000003808), translation elongation factor eIF-5A: target of RNA polymerase II cis-regulatory region sequence-specific DNA binding, direct assay, PMID 10982825; target of negative regulation of transcription by RNA polymerase II, mutant phenotype, PMID 10982825

Targets with no stated sign (2):
- GRE1 (S000006144), Gre1p: target of DNA-binding transcription factor activity, RNA polymerase II-specific, direct assay, PMID 23435728
- AQY1 (S000006396), Aqy1p: target of DNA-binding transcription factor activity, RNA polymerase II-specific, direct assay, PMID 23435728
